MNXR100852: Inosine transport in via sodium (1:2) symport

Reaction: inosine [side 1] + 2 Na(+) [side 1] = inosine [side 2] + 2 Na(+) [side 2]
Mass and charge balanced. Transport between compartments.
Compounds:
- inosine (MNXM1103335; chebi:17596), C10H12N4O5, charge 0, SMILES OC[C@H]1O[C@@H](N2C=NC3=C2N=CN=C3O)[C@H](O)[C@@H]1O
- Na(+) (MNXM27; chebi:29101), Na, charge 1, SMILES [Na+]

The same reaction in each source database:
- BiGG INSt5 (Inosine transport in via sodium (1:2) symport): Inosine [cytosol] + 2 Sodium [cytosol] = Inosine [extracellular] + 2 Sodium [extracellular]
- Rhea 69919: inosine(out) + 2 Na(+)(out) = inosine(in) + 2 Na(+)(in)
- VMH INSt5le: 2 Sodium [extracellular] + Inosine [extracellular] => 2 Sodium [cytosol] + Inosine [cytosol]
